Caption: Classes of pi3k/Akt/mtor signalling pathway inhibitors in breast cancer phase i, ii, and iii clinical trials. The dashed line indicates negative feedback. pi3k = phosphatidylinositol 3 kinase; pip = phosphatidylinositol-4 phosphate; pten = phosphatase and tensin homolog; Akt = v-akt murine thymoma viral oncogene; mtor = mammalian target of rapamycin; tsc = tuberous sclerosis; s6k = S6 kinase; 4ebp1 = 4E-binding protein.
Paper: Novel agents and associated toxicities of inhibitors of the pi3k/Akt/mtor pathway for the treatment of breast cancer. S. Chia, et al. Curr Oncol. 2015 Feb;22(1):33-48. PMC4324342, F2
Pathway figure: Classes of pi3k/Akt/mtor signalling pathway inhibitors in breast cancer phase i, ii, and iii clinical trials
